EC 1.3.99.26: all-trans-zeta-carotene desaturase (BRENDA)
Reaction: all-trans-neurosporene + acceptor = all-trans-lycopene + reduced acceptor
Class: Oxidoreductases > Acting on the CH-CH group of donors > With unknown physiological acceptors
Synonyms: Crtlb
MetaCyc pathways: neurosporene biosynthesis; okenone biosynthesis; spirilloxanthin and 2,2'-diketo-spirilloxanthin biosynthesis; trans-lycopene biosynthesis I
KEGG pathways: Biosynthesis of secondary metabolites; Carotenoid biosynthesis

Protein:
- Myxococcus xanthus [Iniesta 2007]

Reaction and mechanism:
- all-trans-zeta-carotene + 2 acceptor = all-trans-lycopene + 2 reduced acceptor (overall reaction); Myxococcus xanthus [Iniesta 2007]

Natural substrates and products:
- all-trans-zeta-carotene + 2 acceptor -> all-trans-lycopene + 2 reduced acceptor (involved in carotenoid biosynthesis); Myxococcus xanthus [Iniesta 2007]

Substrates and products:
- all-trans-neurosporene + acceptor -> all-trans-lycopene + reduced acceptor; Myxococcus xanthus [Iniesta 2007]
- all-trans-zeta-carotene + 2 acceptor -> all-trans-lycopene + 2 reduced acceptor; Myxococcus xanthus [Iniesta 2007]
- all-trans-zeta-carotene + acceptor -> all-trans-neurosporene + reduced acceptor; Myxococcus xanthus [Iniesta 2007]

Cloning:
- expression in Escherichia coli; Myxococcus xanthus [Iniesta 2007]

Names used:
- Crtlb; Myxococcus xanthus [Iniesta 2007]

References:
[Iniesta 2007] Iniesta, A.A.; Cervantes, M.; Murillo, F.J. Cooperation of two carotene desaturases in the production of lycopene in Myxococcus xanthus (2007), FEBS J., 274, 4306-4314.